synaptotagmin-10
KEGG ortholog K19910
Symbol: SYT10

[Functional classification]
  KEGG Orthology (KO) > Brite Hierarchies > Protein families: genetic information processing > Membrane trafficking
  Membrane trafficking > Exocytosis > Calcium ion-dependent exocytosis > Synaptotagmins

[Genes in model organisms]
  Homo sapiens (human): SYT10
  Mus musculus (house mouse): Syt10
  Rattus norvegicus (rat): Syt10
  Danio rerio (zebrafish): syt10

[Cross-references]
  GO: 0005544

[References]
  Fukuda M et al. Conserved N-terminal cysteine motif is essential for homo- and heterodimer formation of synaptotagmins III, V, VI, and X. J Biol Chem 274:31421-7 (1999) PMID:10531343
